MNXR173950: p-cresol methylhydroxylase

Reaction: a reduced two electron carrier + 4-hydroxybenzaldehyde = 4-methylphenol + Acceptor + H2O
Not balanced or not checked.
Compounds:
- a reduced two electron carrier (MNXM36; metacycM:Donor-H2), H4*, charge 0, SMILES [H][*]([H])([H])[H]
- 4-hydroxybenzaldehyde (MNXM577; chebi:17597), C7H6O2, charge 0, SMILES O=CC1=CC=C(O)C=C1
- 4-methylphenol (MNXM828; chebi:17847), C7H8O, charge 0, SMILES CC1=CC=C(O)C=C1
- Acceptor (MNXM8975; keggC:C00028)
- H2O (WATER; mnx:WATER), H2O, charge 0, SMILES [H]O[H]
EC numbers: 1.17.99.1 (Transferred entry: 1.17.9.1)

The same reaction in each source database:
- ModelSEED rxn17194 (p-cresol methylhydroxylase; 1.17.99.1-RXN.c; 4-cresol dehydrogenase (hydroxylating); 4-methylphenol dehydrogenase (hydroxylating); 4-methylphenol:acceptor oxidoreductase (methyl-hydroxylating); p-cresol-(acceptor) oxidoreductase (hydroxylating)): H2O + p-Cresol + Acceptor = 2 H+ + p-Hydroxybenzaldehyde + Donor-H2
